Signalling family: JAM signalling
Organism: Mus musculus
Source: CellChatDB v2

Ligand -> receptor pairs (+ joins subunits):
Jam2 -> Itga3+Itgb1 (cell-cell contact; PMID 12070135)
Jam2 -> Itgav+Itgb1 (cell-cell contact; KEGG: mmu04514)
Jam3 -> Itgam+Itgb2 (cell-cell contact; KEGG: mmu04514; PMID 16118203)
F11r -> Itgal+Itgb2 (cell-cell contact; PMID 11812992)
Jam3 -> Itgam+Itgb2l (cell-cell contact; KEGG: mmu04514)
Jam2 -> Jam3 (cell-cell contact; PMID 11590146)
F11r -> F11r (cell-cell contact; KEGG: mmu04514)
Jam2 -> F11r (cell-cell contact; KEGG: mmu04514)
Jam2 -> Jam2 (cell-cell contact; KEGG: mmu04514)
Jam3 -> F11r (cell-cell contact; KEGG: mmu04514)
Jam3 -> Jam3 (cell-cell contact; KEGG: mmu04514)

Ligand-side genes: F11r (Junctional adhesion molecule A); Jam2 (Junctional adhesion molecule B); Jam3 (Junctional adhesion molecule C)
Receptor genes: F11r (Junctional adhesion molecule A); Itga3 (Integrin alpha-3); Itgal (Integrin alpha-L); Itgam (Integrin alpha-M); Itgav (Integrin alpha-V); Itgb1 (Integrin beta-1); Itgb2 (Integrin beta-2); Itgb2l (Integrin beta-2-like protein); Jam2 (Junctional adhesion molecule B); Jam3 (Junctional adhesion molecule C)